Caption: Synthetic Pathway for the D-Fucose Building Blocks
Paper: Reagent-Controlled Synthesis of the Branched Trisaccharide Fragment of the Antibiotic Saccharomicin B. Sameh E. Soliman, et al. Org Lett. 2018 Jun 1;20(11):3413-3417. PMC6094932, S3
Pathway figure: Synthetic Pathway for the D-Fucose Building Blocks
